CDH1: innate immunity interactions
Curated in InnateDB. Organism: Homo sapiens.

ANK2 physically interacts with CDH1 (physical interaction; CDH1 dna). gst pull down, PMID 17620337
CAV1 physically interacts with CDH1 (physical interaction; CDH1 dna). coimmunoprecipitation, epithelial cell, epidermis, PMID 14706341
CDH1 interacts with ARID1A (physical association; CDH1 dna). chromatin immunoprecipitation assay, epithelial cell, lymph node, PMID 24293408
CDH1 interacts with CTNNB1 (physical association). anti bait coimmunoprecipitation, PMID 12640114; coimmunoprecipitation, PMID 7954478; affinity chromatography technology, PMID 12169098; affinity chromatography technology, PMID 9819408; affinity chromatography technology, PMID 12830000; affinity chromatography technology, PMID 15023525; affinity chromatography technology, PMID 9535896; affinity chromatography technology, PMID 12061792; affinity chromatography technology, PMID 11245482; affinity chromatography technology, PMID 7542250; affinity chromatography technology, PMID 11254878; affinity chromatography technology, PMID 9405455; affinity chromatography technology, PMID 11712088; affinity chromatography technology, PMID 7954478; affinity chromatography technology, PMID 10381631; affinity chromatography technology, PMID 18593907; affinity chromatography technology, PMID 12640114; affinity chromatography technology, PMID 8227214; affinity chromatography technology, PMID 12634428; affinity chromatography technology, PMID 11960376; affinity chromatography technology, PMID 7876318; affinity chromatography technology, PMID 11113628; affinity chromatography technology, PMID 9233779; affinity chromatography technology, PMID 10772923; anti bait coimmunoprecipitation, epithelial cell, bronchial epithelial cell line, PMID 16546130; affinity chromatography technology, PMID 22715382; affinity chromatography technology, PMID 16125672; affinity chromatography technology, PMID 17220478; affinity chromatography technology, PMID 22158051; affinity chromatography technology, PMID 16212417; anti bait coimmunoprecipitation, PMID 18593713; proximity ligation assay, PMID 24424122; affinity chromatography technology, PMID 16574648; affinity chromatography technology, PMID 24798214; anti tag coimmunoprecipitation, PMID 22056988
CDH1 interacts with Cdh2 (physical association). pull down, epithelial cell, epidermis, PMID 10502299
CDH1 interacts with KLF4 (physical association; CDH1 dna). chromatin immunoprecipitation assay, epithelial cell, breast adenocarcinoma cell line, PMID 21746878
CDH1 interacts with PBX1 (physical association; CDH1 dna). chromatin immunoprecipitation assay, epithelial cell, breast adenocarcinoma cell line, PMID 21746878
CDH1 interacts with PPP1CA (physical association). coimmunoprecipitation, epithelial cell of lung, lung adenocarcinoma cell line, PMID 17274640; affinity chromatography technology, PMID 17274640
CDH1 interacts with SNAI1 (transcriptional regulation). chromatin immunoprecipitation assays, kidney cell line, PMID 16849535
CDH1 interacts with SNAI1 (transcriptional regulation; CDH1 dna). chromatin immunoprecipitation assays, kidney cell line, PMID 16849535
CDH1 interacts with Snai1 (transcriptional regulation; CDH1 dna). electrophoretic mobility supershift assay, PMID 10655587
CDH1 interacts with ZEB2 (transcriptional regulation; CDH1 dna). affinity chromatography technology, kidney cell line, PMID 11430829
CDH1 interacts with Zeb2 (transcriptional regulation; CDH1 dna). chromatin immunoprecipitation assays, epithelial cell, colorectal adenocarcinoma cell line, PMID 16314317
CDH1 physically interacts with CDH1 (physical interaction; CDH1 dna, CDH1 dna). anti tag coimmunoprecipitation, epithelial cell, epidermis, PMID 12370292; pull down, PMID 10202138; x-ray crystallography, PMID 12526809
CDH1 physically interacts with CTNNA1 (physical interaction; CDH1 dna). coimmunoprecipitation, epithelial cell, prostate cancer cell line, PMID 11801604
CDH1 physically interacts with ERBB2 (physical interaction). coimmunoprecipitation, gastric adenocarcinoma cell line, PMID 7999105
CDH1 physically interacts with Gna12 (physical interaction; CDH1 dna). gst pull down, kidney cell line, PMID 15746095
CDH1 physically interacts with JUP (physical interaction; CDH1 dna). coimmunoprecipitation, epithelial cell, prostate cancer cell line, PMID 11801604; coimmunoprecipitation, kidney cell line, PMID 17524503; pull down, PMID 8074697
CDH1 physically interacts with KLF6 (physical interaction; CDH1 dna). chromatin immunoprecipitation assays, epithelial cell, cervical cancer cell line, PMID 16702959
CDH1 physically interacts with MYO6 (physical interaction). coimmunoprecipitation, epithelial cell, breast adenocarcinoma cell line, PMID 17664339
CDH1 physically interacts with PTPN1 (physical interaction; CDH1 dna). coimmunoprecipitation, epithelial cell, colorectal adenocarcinoma cell line, PMID 17087658
CDH1 physically interacts with PTPRF (physical interaction). coimmunoprecipitation, epithelial cell, breast adenocarcinoma cell line, PMID 10187801
CDH1 physically interacts with SSX1 (physical interaction). chromatin immunoprecipitation assays, kidney cell line, PMID 16849535
CDH1 physically interacts with TFAP2A (physical interaction; CDH1 dna). chromatin immunoprecipitation assays, epithelial cell, breast adenocarcinoma cell line, PMID 12391156
CDH1 physically interacts with VCL (physical interaction; CDH1 dna). coimmunoprecipitation, epithelial cell, breast adenocarcinoma cell line, PMID 9535896; coimmunoprecipitation, epithelial cell, breast adenocarcinoma cell line, PMID 9405455
CTNNB1 physically interacts with CDH1 (physical interaction; CDH1 dna). coimmunoprecipitation, epithelial cell, mammary gland, PMID 16909210; coimmunoprecipitation, epithelial cell, colorectal adenocarcinoma cell line, PMID 16574648; coimmunoprecipitation, epithelial cell, epidermis, PMID 14706341; coimmunoprecipitation, epithelial cell, colorectal adenocarcinoma cell line, PMID 12169098; coimmunoprecipitation, epithelial cell, bronchial epithelial cell line, PMID 12875984; coimmunoprecipitation, epithelial cell, breast cancer cell line, PMID 10652321; coimmunoprecipitation, epithelial cell, breast adenocarcinoma cell line, PMID 9405455; coimmunoprecipitation, epithelial cell, prostate cancer cell line, PMID 11801604; coimmunoprecipitation, kidney cell line, PMID 17524503; coimmunoprecipitation, collecting duct, PMID 11113628; coimmunoprecipitation, melanoma cell line, PMID 11245482; coimmunoprecipitation, epithelial cell, colorectal adenocarcinoma cell line, PMID 17087658; gst pull down, PMID 17087658; unspecified method, PMID 9326449; fluorescent resonance energy transfer, PMID 22850631; coimmunoprecipitation, PMID 16184169; two hybrid, PMID 15294866; affinity chromatography technology, PMID 15542433
CTNND1 physically interacts with CDH1 (physical interaction; CDH1 dna). coimmunoprecipitation, epithelial cell, mammary gland, PMID 17261850; coimmunoprecipitation, epithelial cell, colorectal cancer cell line, PMID 8660921; pull down, PMID 10409703; two hybrid, PMID 7651399; two hybrid, PMID 12707304; pull down, PMID 12640114; pull down, PMID 20371349; fluorescent resonance energy transfer, PMID 22850631
Cleavage reaction involving CDH1 and CASP3 (cleavage; CASP3 as enzyme, CDH1 as enzyme target; CDH1 dna). protease assay, PMID 11076937
Complex of 3 interactors (physical association; CDH1 dna). chromatin immunoprecipitation assays, epithelial cell, pancreatic ductal carcinoma cell, PMID 16219695
Complex of 3 interactors (physical association; CDH1 dna). coimmunoprecipitation, epithelial cell, epidermis, PMID 16126725
Complex of 3 interactors (physical interaction). coimmunoprecipitation, epithelial cell, breast adenocarcinoma cell line, PMID 17664339
Complex of 3 interactors (physical interaction; CDH1 dna). coimmunoprecipitation, fibroblast, connective tissue, PMID 16126725
Complex of 3 interactors (transcriptional regulation). chromatin immunoprecipitation assays, epithelial cell, prostate adenocarcinoma cell, PMID 17015477
Complex of 3 interactors (transcriptional regulation). electrophoretic mobility shift assay, PMID 17015477
Complex of 5 interactors (physical interaction). anti tag coimmunoprecipitation, epithelial cell, epidermis, PMID 9700170
EGFR physically interacts with CDH1 (physical interaction). coimmunoprecipitation, epithelial cell, bronchial epithelial cell line, PMID 17548604; imaging technique, PMID 14681060
FOXQ1 interacts with CDH1 (physical association; CDH1 dna). chromatin immunoprecipitation assay, epithelial cell, cervical cancer cell line, PMID 25287361
HECW2 interacts with CDH1 (physical association). coimmunoprecipitation, epithelial cell, cervical cancer cell line, PMID 24163370; anti tag coimmunoprecipitation, epithelial cell, embryonic kidney cell line, PMID 24163370
JUP interacts with CDH1 (physical association). affinity chromatography technology, PMID 9535896; affinity chromatography technology, PMID 7542250; affinity chromatography technology, PMID 1639850; affinity chromatography technology, PMID 8207061; anti bait coimmunoprecipitation, epithelial cell, bronchial epithelial cell line, PMID 16546130
MET physically interacts with CDH1 (physical interaction). coimmunoprecipitation, epithelial cell, mammary gland, PMID 16909210
PIP5K1C physically interacts with CDH1 (physical interaction). coimmunoprecipitation, epithelial cell, mammary gland, PMID 17261850; fluorescent resonance energy transfer, PMID 22850631
PSEN1 physically interacts with CDH1 (physical interaction; CDH1 dna). coimmunoprecipitation, epithelial cell, epidermis, PMID 16126725
Phosphorylation of CDH1 by MET (phosphorylation; MET as enzyme, CDH1 as enzyme target). coimmunoprecipitation, epithelial cell, breast adenocarcinoma cell line, PMID 16909210
RB1 physically interacts with CDH1 (physical interaction; CDH1 dna). chromatin immunoprecipitation assays, epithelial cell, breast adenocarcinoma cell line, PMID 12391156
SIX1 physically interacts with CDH1 (physical interaction). gst pull down, PMID 17130831
SNAI2 interacts with CDH1 (transcriptional regulation). chromatin immunoprecipitation assays, kidney cell line, PMID 16849535
SNAI2 interacts with CDH1 (transcriptional regulation; CDH1 dna). chromatin immunoprecipitation assays, kidney cell line, PMID 16849535
ZEB1 interacts with CDH1 (physical association; CDH1 dna). electrophoretic mobility supershift assay, epithelial cell, connective tissue, PMID 10949939; cross-linking study, PMID 15674322